chlorantranilipole
Oryctolagus cuniculus, Comparative Toxicogenomics Database, MeSH C517733

Interactions in context:
- [Ascorbic Acid co-treated with thyme oil] inhibits the reaction [[chlorantranilipole co-treated with cyhalothrin] results in increased expression of AFP protein] (PMID 39788439)
- [chlorantranilipole co-treated with cyhalothrin] results in increased expression of AFP protein (PMID 39788439)
- [Ascorbic Acid co-treated with thyme oil] inhibits the reaction [[chlorantranilipole co-treated with cyhalothrin] results in decreased expression of ESR1 protein] (PMID 39788439)
- [chlorantranilipole co-treated with cyhalothrin] results in decreased expression of ESR1 protein (PMID 39788439)
- [Ascorbic Acid co-treated with thyme oil] inhibits the reaction [[chlorantranilipole co-treated with cyhalothrin] results in decreased expression of PGR protein] (PMID 39788439)
- [chlorantranilipole co-treated with cyhalothrin] results in decreased expression of PGR protein (PMID 39788439)

Effects on cell and tissue processes:
- [Ascorbic Acid co-treated with thyme oil] inhibits the reaction [[chlorantranilipole co-treated with cyhalothrin] results in increased positive regulation of extracellular matrix organization], in Ovary (PMID 39788439)
- [chlorantranilipole co-treated with cyhalothrin] results in increased positive regulation of extracellular matrix organization, in Ovary (PMID 39788439)
- [Ascorbic Acid co-treated with thyme oil] affects the reaction [[chlorantranilipole co-treated with cyhalothrin] affects regulation of ovarian follicle development], in Ovary, Ovarian Follicle (PMID 39788439)
- [chlorantranilipole co-treated with cyhalothrin] affects regulation of ovarian follicle development, in Ovary, Ovarian Follicle (PMID 39788439)
